MNXR95013: Transport of 4-Hydroxybenzoate, Extracellular Space

Reaction: 4-hydroxybenzoate [side 1] = 4-hydroxybenzoate [side 2]
Mass and charge balanced. Transport between compartments.

The same reaction in each source database:
- BiGG 4HBZte (Transport of 4-Hydroxybenzoate, Extracellular Space): 4-Hydroxybenzoate [extracellular] = 4-Hydroxybenzoate [cytosol]
- BiGG 4HBZtex (4-Hydroxybenzoate transport (extracellular)): 4-Hydroxybenzoate [periplasm] = 4-Hydroxybenzoate [extracellular]
- BiGG 4HBZtm (4 Hydroxybenzoate mitochondrial transport): 4-Hydroxybenzoate [mitochondrion] = 4-Hydroxybenzoate [cytosol]
- BiGG EX_4hbz_e (EX 4hbz LPAREN e RPAREN): 4-Hydroxybenzoate [model boundary] = 4-Hydroxybenzoate [extracellular]
- SABIO-RK 12859: 4-Hydroxybenzoate [inside] <=> 4-Hydroxybenzoate [outside]
- ModelSEED rxn09792 (4-Hydroxybenzoate mitochondrial transport; 4-Hydroxybenzoate transport; 4-Hydroxybenzoate transport (ex); 4HBZtm): 4-Hydroxybenzoate [inside] = 4-Hydroxybenzoate [outside]
- ModelSEED rxn12787 (4-Hydroxybenzoate  transport (ex); 4-Hydroxybenzoate transport; 4-Hydroxybenzoate transport (ex); 4HBZte): 4-Hydroxybenzoate [inside] = 4-Hydroxybenzoate [outside]
- VMH 4HBZte: 4-hydroxybenzoate [cytosol] => 4-hydroxybenzoate [extracellular]
- VMH 4HBZtex: 4-hydroxybenzoate [extracellular] => 4-hydroxybenzoate [periplasm]
- VMH 4HBZtm: 4-hydroxybenzoate [mitochondrion] => 4-hydroxybenzoate [cytosol]
